Data on one enzyme class from the literature (BRENDA) (part 1 of 2)

Abramson, J.; Larsson, G.; Byrne, B.; Puustinen, A.; Garcia-Horsman, A.; Iwata, S. Purification, crystallization and preliminary crystallographic studies of an integral membrane protein, cytochrome bo3 ubiquinol oxidase from Escherichia coli (2000), Acta Crystallogr. Sect. D, 56, 1076-1078.
Organisms: Escherichia coli, Escherichia coli GO105
Subunits: dimer (x-ray crystallography) [Escherichia coli]
Crystal structure: hanging drop vapor diffusion method, using 9-10% (w/v) PEG 1500, 100 mM HEPES pH 7.0, 100 mM NaCl, 100 mM MgCl2, 5% (v/v) ethanol [Escherichia coli]
Purification: Ni2+-NTA column chromatography and MonoQ column chromatography [Escherichia coli]

Minghetti, K.C.; Goswitz, V.C.; Gabriel, N.E.; Hill, J.J.; Barassi, C.A.; Georgiou, C.D.; Chan, S.I.; Gennis, R.B. Modified, large-scale purification of the cytochrome o complex (bo-type oxidase) of Escherichia coli yields a two heme/one copper terminal oxidase with high specific activity (1992), Biochemistry, 31, 6917-6924.
Organisms: Escherichia coli, Escherichia coli RG145
Substrates and products: the enzyme does not interact with cytochrome c [Escherichia coli, Escherichia coli RG145]; ubiquinol-1 + O2 + H+/in -> ubiquinone-1 + H2O + H+/out [Escherichia coli, Escherichia coli RG145]
Cofactors: heme (the enzyme possesses two hemes (18.1 ng/mg)) [Escherichia coli]
Metals and ions: Cu2+ (the pure four-subunit enzyme contains one equivalent of copper (7.5 ng/mg)) [Escherichia coli]; Fe (the pure four-subunit enzyme contains two equivalents of iron (19.5 ng/mg)) [Escherichia coli]; the enzyme contains no zinc. The equivalent of CuA of the aa3-type cytochrome c oxidases is absent in this quinol oxidase [Escherichia coli]
Specific activity: 960 µmol/min/mg (at 37°C, pH not specified in the publication) [Escherichia coli]
Localisation: membrane [Escherichia coli]
Subunits: heterotetramer (1 * 58000 + 1 * 33000 + 1 * 22000 + 1 * 17000, SDS-PAGE) [Escherichia coli]
Molecular weight: 17000 Da (1 * 58000 + 1 * 33000 + 1 * 22000 + 1 * 17000, SDS-PAGE) [Escherichia coli]; 22000 Da (1 * 58000 + 1 * 33000 + 1 * 22000 + 1 * 17000, SDS-PAGE) [Escherichia coli]; 33000 Da (1 * 58000 + 1 * 33000 + 1 * 22000 + 1 * 17000, SDS-PAGE) [Escherichia coli]; 58000 Da (1 * 58000 + 1 * 33000 + 1 * 22000 + 1 * 17000, SDS-PAGE) [Escherichia coli]
Purification: DEAE-Sepharose column chromatography [Escherichia coli]

Thomas, J.W.; Puustinen, A.; Alben, J.O.; Gennis, R.B.; Wikstroem, M. Substitution of asparagine for aspartate-135 in subunit I of the cytochrome bo ubiquinol oxidase of Escherichia coli eliminates proton-pumping activity (1993), Biochemistry, 32, 10923-10928.
Organisms: Escherichia coli, Escherichia coli GL101
Substrates and products: ubiquinol-1 + O2 + H+/in -> ubiquinone-1 + H2O + H+/out [Escherichia coli, Escherichia coli GL101]
Localisation: membrane [Escherichia coli]
Variants: D135E (the mutant shows 45% activity compared to the wild type enzyme) [Escherichia coli]; D135N (the mutant shows 45% activity compared to the wild type enzyme, with proton pumping decoupled from the electron-transfer activity) [Escherichia coli]; D188N (the mutant shows 53% activity compared to the wild type enzyme) [Escherichia coli]; D256N (the mutant shows 25% activity compared to the wild type enzyme) [Escherichia coli]; D407N (the mutant shows 31% activity compared to the wild type enzyme) [Escherichia coli]; E286A (inactive) [Escherichia coli]; E286Q (the mutant shows 69% activity compared to the wild type enzyme) [Escherichia coli]

Thomas, J.W.; Lemieux, L.J.; Alben, J.O.; Gennis, R.B. Site-directed mutagenesis of highly conserved residues in helix VIII of subunit I of the cytochrome bo ubiquinol oxidase from Escherichia coli: an amphipathic transmembrane helix that may be important in conveying protons to the binuclear center (1993), Biochemistry, 32, 11173-11180.
Organisms: Escherichia coli, Escherichia coli GL101
Substrates and products: ubiquinol-1 + O2 + H+/in -> ubiquinone-1 + H2O + H+/out [Escherichia coli, Escherichia coli GL101]
Cofactors: heme (heme b562) [Escherichia coli]
Localisation: membrane [Escherichia coli]
Variants: K362L (catalytically inactive) [Escherichia coli]; K362M (catalytically inactive) [Escherichia coli]; K362Q (catalytically inactive) [Escherichia coli]; M353A (the mutant shows substantial activity) [Escherichia coli]; P358A (the mutant shows substantial activity) [Escherichia coli]; T352A (catalytically inactive) [Escherichia coli]; T352N (the mutant shows substantial activity) [Escherichia coli]; T352S (the mutant shows substantial activity) [Escherichia coli]; T359A (catalytically inactive) [Escherichia coli]; T359S (the mutant shows almost wild type activity) [Escherichia coli]
Cloning: expressed in Escherichia coli RG129 cells [Escherichia coli]

Calhoun, M.W.; Hill, J.J.; Lemieux, L.J.; Ingledew, W.J.; Alben, J.O.; Gennis, R.B. Site-directed mutants of the cytochrome bo ubiquinol oxidase of Escherichia coli: amino acid substitutions for two histidines that are putative CuB ligands (1993), Biochemistry, 32, 11524-11529.
Organisms: Escherichia coli, Escherichia coli GLlOl
Cofactors: heme (the high-spin heme is magnetically coupled to a copper, CuB, forming a binuclear center which is the site of oxygen reduction to water) [Escherichia coli]
Metals and ions: copper (the high-spin heme is magnetically coupled to a copper, CuB, forming a binuclear center which is the site of oxygen reduction to water) [Escherichia coli]
Variants: H333C (nonfunctional enzyme) [Escherichia coli]; H333L (the mutation eliminates the magnetic coupling between heme o and CuB leading to a nonfunctional enzyme) [Escherichia coli]; H333N (nonfunctional enzyme) [Escherichia coli]; H333Q (nonfunctional enzyme) [Escherichia coli]; H334L (the mutation eliminates the magnetic coupling between heme o and CuB leading to a nonfunctional enzyme) [Escherichia coli]; H334M (nonfunctional enzyme) [Escherichia coli]

Garcia-Horsman, J.; Puustinen, A.; Gennis, R.; Wikstrom, M. Proton transfer in cytochrome bo3 ubiquinol oxidase of Escherichia coli: second-site mutations in subunit I that restore proton pumping in the mutant Asp135-->Asn (1995), Biochemistry, 34, 4428-4433.
Organisms: Escherichia coli
Substrates and products: ubiquinol + O2 + H+/in -> ubiquinone + H2O + H+/out
Cofactors: heme the ubiquinol oxidase cytochrome b03 of Escherichia coli is a member of the respiratory heme-copper oxidase family Escherichia coli
Metals and ions: Cu2+ the ubiquinol oxidase cytochrome b03 of Escherichia coli is a member of the respiratory heme-copper oxidase family Escherichia coli
Function: physiological function the ubiquinol oxidase, cytochrome b03, of Escherichia coli is a member of the respiratory heme-copper oxidase family and conserves energy from the reduction of dioxygen to water by translocation of protons across the bacterial membrane Escherichia coli
Localisation: membrane
Variants: D135K the mutant is deficient in proton pumping (23% activity compared to the wild type enzyme); D135N the mutant is deficient in proton pumping (45% activity compared to the wild type enzyme); F138G the mutant shows 63% proton-translocating activity compared to the wild type enzyme; F138R the mutant shows 55% proton-translocating activity compared to the wild type enzyme; G132A the mutant shows wild type proton-translocation activity (113% activity compared to the wild type enzyme); G132D/D135N the mutant shows 66% proton-translocating activity compared to the wild type enzyme; G132R the mutant shows wild type proton-translocation activity; K362D/Dl35K the mutant is devoid of redox activity; N124D the mutant is deficient in proton pumping (56% activity compared to the wild type enzyme); N124D/D135N the mutant shows 21% proton-translocating activity compared to the wild type enzyme; N124H the mutant is deficient in proton pumping (16% activity compared to the wild type enzyme); N142D the mutant is deficient in proton pumping (48% activity compared to the wild type enzyme); N142D/D135N the mutant shows 33% proton-translocating activity compared to the wild type enzyme; N142Q the mutant shows wild type proton-translocation activity (109% activity compared to the wild type enzyme); N142V the mutant is deficient in proton pumping (22% activity compared to the wild type enzyme); P128A the mutant shows wild type proton-translocation activity (115% activity compared to the wild type enzyme); P128D/D135N inactive; P139E/D135N the mutant shows 95% proton-translocating activity compared to the wild type enzyme; Pl39A the mutant shows wild type proton-translocation activity (67% activity compared to the wild type enzyme); Pl39E the mutant shows wild type proton-translocation activity (46% activity compared to the wild type enzyme); R134P the mutant shows 112% proton-translocating activity compared to the wild type enzyme
Cloning: expressed in Escherichia coli RG 129 cells Escherichia coli

Ek, M.S.; Brzezinski, P. Oxidation of ubiquinol by cytochrome bo3 from Escherichia coli: Kinetics of electron and proton transfer (1997), Biochemistry, 36, 5425-5431.
Organisms: Escherichia coli
Substrates and products: decylubiquinol + O2 + H+/in -> decylubiquinone + H2O + H+/out
Cofactors: heme (heme b and heme o3)
Purification: Ni2+-NTA-agarose column chromatography, gel filtration

Mogi, T.; Minagawa, J.; Hirano, T.; Sato-Watanabe, M.; Tsubaki, M.; Uno, T.; Hori, H.; Nakamura, H.; Nishimura, Y.; Anraku, Y. Substitutions of conserved aromatic amino acid residues in subunit I perturb the metal centers of the Escherichia coli bo-type ubiquinol oxidase (1998), Biochemistry, 37, 1632-1639.
Organisms: Escherichia coli, Escherichia coli GO103/pMFO2
Substrates and products: ubiquinol + O2 + H+/in -> ubiquinone + H2O + H+/out [Escherichia coli, Escherichia coli GO103/pMFO2]
Cofactors: heme (low-spin heme b and high-spin heme o) [Escherichia coli]
Metals and ions: Cu2+ (the enzyme contains 6.78 nmol copper per mg of protein) [Escherichia coli]
Function: physiological function (cytochrome bo is a four-subunit quinol oxidase in the aerobic respiratory chain of Escherichia coli and functions as a redox-coupled proton pump) [Escherichia coli]
Variants: F112L (the mutation does not affect the in vivo activity) [Escherichia coli]; F113L (the mutation does not affect the in vivo activity) [Escherichia coli]; F208L (the mutation does not affect the in vivo activity) [Escherichia coli]; F295L (the mutation does not affect the in vivo activity) [Escherichia coli]; F336L (the mutation does not affect the in vivo activity) [Escherichia coli]; F347L (the mutation does not affect the in vivo activity) [Escherichia coli]; F348L (4.8% activity compared to the wild type enzyme) [Escherichia coli]; F391L (the mutation does not affect the in vivo activity) [Escherichia coli]; F415W (the mutation does not affect the in vivo activity) [Escherichia coli]; F420L (the mutation does not affect the in vivo activity) [Escherichia coli]; W147L (the mutation does not affect the in vivo activity) [Escherichia coli]; W280L (67% activity compared to the wild type enzyme) [Escherichia coli]; W282F (the mutation does not affect the in vivo activity) [Escherichia coli]; W331L (19% activity compared to the wild type enzyme) [Escherichia coli]; Y288L (0.3% activity compared to the wild type enzyme) [Escherichia coli]; Y61F (the mutation does not affect the in vivo activity) [Escherichia coli]
Subunits: tetramer [Escherichia coli]

Egawa, T.; Lin, M.T.; Hosler, J.P.; Gennis, R.B.; Yeh, S.R.; Rousseau, D.L. Communication between R481 and CuB in cytochrome bo3 ubiquinol oxidase from Escherichia coli (2009), Biochemistry, 48, 12113-12124.
Organisms: Escherichia coli
Cofactors: heme (heme b and heme o3)
Metals and ions: copper (the enzyme has a CuB site)
Function: physiological function (cytochrome bo3 ubiquinol oxidase serves as part of a proton loading site that regulates proton translocation across the protein matrix of the enzyme)
Variants: R481L (nonfunctional mutant); R481Q (the mutant is fully functional)

Miyoshi-Akiyama, T.; Hayashi, M.; Unemoto, T. Purification and properties of cytochrome bo-type ubiquinol oxidase from a marine bacterium Vibrio alginolyticus (1993), Biochim. Biophys. Acta, 1141, 283-287.
Organisms: Vibrio alginolyticus
Substrates and products: duroquinol + O2 + H+/in -> duroquinone + H2O + H+/out; horse heart reduced cytochrome c is not oxidized by this enzyme; N,N,N',N'-tetramethylphenylene diamine + O2 -> ?; ubiquinol-1 + O2 + H+[side 1] -> ubiquinone-1 + H2O + H+[side 2]
Cofactors: cytochrome (the oxidase contains cytochrome b, cytochrome o); heme (the purified oxidase contains both protoheme and heme O)
Metals and ions: Cu2+ (the oxidase contains copper atoms)
Activators (+): diphosphatidyl glycerol (activates the enzyme with the optimum concentration at 0.04 mg/ml); liponox DCH (the activity is saturated at 0.01-0.02% (v/v) Liponox DCH); the enzyme is not activated by sodium cholate, phosphatidyl glycerol, phosphatidyl ethanolamine and soybean phospholipids; n-dodecyl octaethyleneglycol monoether (effective activator); N-lauroylsarcosine (effective activator); Zwittergent 3-14 (effective activator)
Inhibitors (-): 2-n-heptyl-4-hydroxyquinoline N-oxide; KCN; ZnSO4
IC50: 0.0032 mM for 2-n-heptyl-4-hydroxyquinoline N-oxide (in 25 mM potassium phosphate (pH 7.5), at 30°C); 0.0034 mM for ZnSO4 (in 25 mM potassium phosphate (pH 7.5), at 30°C); 0.0064 mM for KCN (in 25 mM potassium phosphate (pH 7.5), at 30°C)
Function: physiological function (the bo-type ubiquinol oxidase is functioning as a proton pump)
Localisation: membrane
Subunits: heterodimer (1 * 79000 + 1 * 36000 + 1 * 13000, SDS-PAGE)
Molecular weight: 13000 Da (1 * 79000 + 1 * 36000 + 1 * 13000, SDS-PAGE); 36000 Da (1 * 79000 + 1 * 36000 + 1 * 13000, SDS-PAGE); 79000 Da (1 * 79000 + 1 * 36000 + 1 * 13000, SDS-PAGE)
Purification: DEAE-Sephacel gel filtration, DEAE-5PW gel filtration, and Sephacryl S-300 gel filtration

Bolgiano, B.; Salmon, I.; Poole, R.K. Reactions of the membrane-bound cytochrome bo terminal oxidase of Escherichia coli with carbon monoxide and oxygen (1993), Biochim. Biophys. Acta, 1141, 95-104.
Organisms: Escherichia coli, Escherichia coli RG145
Substrates and products: ubiquinol-1 + O2 + H+/in -> ubiquinone-1 + H2O + H+/out [Escherichia coli, Escherichia coli RG145]
Cofactors: heme (the enzyme contains 2 mol of heme, one or both of which are heme o) [Escherichia coli]
kcat: 300 s-1 for ubiquinol-1 (in 60 mM Tris-HCl (pH 7.5), at 25°C) [Escherichia coli]; 341 s-1 for ubiquinol-1 (in 60 mM Tris-HCl (pH 7.5), at 25°C) [Escherichia coli]
Localisation: cytoplasmic membrane [Escherichia coli]

Yap, L.L.; Lin, M.T.; Ouyang, H.; Samoilova, R.I.; Dikanov, S.A.; Gennis, R.B. The quinone-binding sites of the cytochrome bo3 ubiquinol oxidase from Escherichia coli (2010), Biochim. Biophys. Acta, 1797, 1924-1932.
Organisms: Escherichia coli
Substrates and products: ubiquinol-1 + O2 + H+/in -> ubiquinone-1 + H2O + H+/out
Cofactors: heme (heme b and heme o3); ubiquinone-8 (the enzyme contains one equivalent of ubiquinone-8)
Metals and ions: Cu (copper-containing enzyme)
Inhibitors (-): 2-heptyl-4-hydroxyquinoline N-oxide; aurachin C1-10 (competitive inhibitor)
Ki: 0.000012 mM for aurachin C1-10 (mutant enzyme R257Q, at 37°C, pH 7.0); 0.000015 mM for aurachin C1-10 (wild type enzyme, at 37°C, pH 7.0); 0.000025 mM for aurachin C1-10 (mutant enzyme D188A, at 37°C, pH 7.0); 0.00074 mM for 2-heptyl-4-hydroxyquinoline N-oxide (wild type enzyme, at 37°C, pH 7.0)
KM: 0.052 mM for ubiquinol-1 (mutant enzyme D188N, at 37°C, pH 7.0); 0.053 mM for ubiquinol-1 (wild type enzyme, at 37°C, pH 7.0); 0.056 mM for ubiquinol-1 (mutant enzyme D188A, at 37°C, pH 7.0); 0.06 mM for ubiquinol-1 (mutant enzyme R257Q, at 37°C, pH 7.0)
Localisation: cytoplasmic membrane
Variants: D75E (135% activity compared to the wild type enzyme); D75H (4% activity compared to the wild type enzyme); D75N (inactive); D75R (inactive); H98N (1% activity compared to the wild type enzyme); H98S (2% activity compared to the wild type enzyme); H98T (1% activity compared to the wild type enzyme); Q101N (5% activity compared to the wild type enzyme); R71D (inactive); R71D/D75R (inactive); R71K (inactive); R71Q (inactive)
Purification: Ni-NTA column chromatography

Egawa, T.; Ganesan, K.; Lin, M.T.; Yu, M.A.; Hosler, J.P.; Yeh, S.R.; Rousseau, D.L.; Gennis, R.B. Differential effects of glutamate-286 mutations in the aa3-type cytochrome c oxidase from Rhodobacter sphaeroides and the cytochrome bo3 ubiquinol oxidase from Escherichia coli (2011), Biochim. Biophys. Acta, 1807, 1342-1348.
Organisms: Escherichia coli, Escherichia coli C43 (DE3)
Substrates and products: ubiquinol-1 + O2 + H+/in -> ubiquinone-1 + H2O + H+/out [Escherichia coli, Escherichia coli C43 (DE3)]
Cofactors: heme (heme b and heme o3) [Escherichia coli]
Variants: E286C (the mutant shows 3% activity compared to the wild type enzyme as a result of the inhibition of proton transfer from the D-channel) [Escherichia coli]

Salerno, J.C.; Ingledew, W.J. Orientation of the haems of the ubiquinol oxidase:O2 reductase, cytochrome bo of Escherichia coli (1991), Eur. J. Biochem., 198, 789-792.
Organisms: Escherichia coli, Escherichia coli RG145
Cofactors: heme (the enzyme contains a low-spin b-like heme and a high-spin 6-like heme, designated cytochromes b and o respectively) [Escherichia coli]

Orii, Y.; Mogi, T.; Kawasaki, M.; Anraku, Y. Facilitated intramolecular electron transfer in cytochrome bo-type ubiquinol oxidase initiated upon reaction of the fully reduced enzyme with dioxygen (1994), FEBS Lett., 352, 151-154.
Organisms: Escherichia coli, Escherichia coli GO103
Cofactors: heme (the enzyme contains a hexa-coordinated low-spin heme, heme B and a penta-coordinated high-spin heme, heme O) [Escherichia coli]; ubiquinol-8 [Escherichia coli]
Metals and ions: copper (the enzyme contains a copper ion in subunit I) [Escherichia coli]

Tsubaki, M.; Hori, H.; Mogi, T. Glutamate-286 mutants of cytochrome bo-type ubiquinol oxidase from Escherichia coli: influence of mutations on the binuclear center structure revealed by FT-IR and EPR spectroscopies (1997), FEBS Lett., 416, 247-250.
Organisms: Escherichia coli, Escherichia coli GO103
Substrates and products: ubiquinol-1 + O2 + H+/in -> ubiquinone-1 + H2O + H+/out [Escherichia coli, Escherichia coli GO103]; ubiquinol-8 + O2 + H+/in -> ubiquinone-8 + H2O + H+/out [Escherichia coli, Escherichia coli GO103]
Cofactors: heme (hemes B and O) [Escherichia coli]; ubiquinol-8 [Escherichia coli]
Metals and ions: copper (the enzyme is a heme-copper terminal oxidase) [Escherichia coli]
Inhibitors (-): cyanide [Escherichia coli]
Function: physiological function (cytochrome bo-type ubiquinol oxidase in the aerobic respiratory chain of Escherichia coli catalyzes the reduction of dioxygen to water with ubiquinol-8, and utilizes the redox reactions to drive vectorial translocation of protons across the cytoplasmic membrane) [Escherichia coli]
Localisation: cytoplasmic membrane [Escherichia coli]
Variants: E286A (inactive) [Escherichia coli]; E286D (the mutant retains 31% of the wild type activity) [Escherichia coli]; E286Q (the mutant shows 4% activity compared to the wild type enzyme and is unable to bind azide ions) [Escherichia coli]

Mogi, T.; Sato-Watanabe, M.; Miyoshi, H.; Orii, Y. Role of a bound ubiquinone on reactions of the Escherichia coli cytochrome bo with ubiquinol and dioxygen (1999), FEBS Lett., 457, 223-226.
Organisms: Escherichia coli, Escherichia coli GO103/pHN3795-1
Substrates and products: ubiquinol-1 + O2 + H+/in -> ubiquinone-1 + H2O + H+/out [Escherichia coli, Escherichia coli GO103/pHN3795-1]
Cofactors: heme (low-spin heme b and high-spin heme o in subunit I) [Escherichia coli]; ubiquinone-8 (the bound ubiquinone at the QH site of cytochrome bo is essential for the catalytic turnover of the oxidase reactions, but it is not necessary for re-reduction of ferric heme b after the heme b-to-heme o electron transfer under flow-flash conditions) [Escherichia coli]

Kawasaki, M.; Mogi, T.; Anraku, Y. Substitutions of charged amino acid residues conserved in subunit I perturb the redox metal centers of the Escherichia coli bo-type ubiquinol oxidase (1997), J. Biochem., 122, 422-429.
Organisms: Escherichia coli, Escherichia coli ST4676
Substrates and products: ubiquinol-1 + O2 + H+/in -> ubiquinone-1 + H2O + H+/out [Escherichia coli, Escherichia coli ST4676]
Cofactors: heme (low-spin heme b and high-spin heme o) [Escherichia coli]
Metals and ions: copper (the enzyme contains CuB) [Escherichia coli]
Function: physiological function (cytochrome bo is a four-subunit quinol oxidase in the aerobic respiratory chain of Escherichia coli and functions as a redox-coupled proton pump) [Escherichia coli]
Localisation: cytoplasmic membrane [Escherichia coli]
Variants: D135N (the mutations specifically eliminates the CuB center from the oxidase complex) [Escherichia coli]; D188N (the mutant possesses 100% copper and 81% cytochrome o compared to the wild type enzyme) [Escherichia coli]; D256N (the mutant possesses 103% copper and 74% cytochrome o compared to the wild type enzyme) [Escherichia coli]; D407N (the mutation affects the CO-binding by the heme-copper binuclear center) [Escherichia coli]; E286D (the mutant does not show significant perturbations on the redox metal centers even though it is still inactive) [Escherichia coli]; E286Q (the mutations specifically eliminates the CuB center from the oxidase complex) [Escherichia coli]; E540Q (the mutation affects the CO-binding by the heme-copper binuclear center) [Escherichia coli]; K362Q (the mutation affects the CO-binding by the heme-copper binuclear center) [Escherichia coli]; K55Q (the mutant possesses 100% copper and 73% cytochrome o compared to the wild type enzyme) [Escherichia coli]; R257Q (the mutations specifically eliminates the CuB center from the oxidase complex) [Escherichia coli]; R481Q (the mutant possesses 91% copper and 73% cytochrome o compared to the wild type enzyme) [Escherichia coli]; R482Q (the mutant possesses 82% copper and 100% cytochrome o compared to the wild type enzyme) [Escherichia coli]; R80Q (the mutation causes loss of a diagnostic peak for low-spin heme b in the 77 K redox difference spectrum) [Escherichia coli]; Y173F (the mutant possesses 91% copper and 108% cytochrome o compared to the wild type enzyme) [Escherichia coli]; Y288F (the mutations specifically eliminates the CuB center from the oxidase complex) [Escherichia coli]

Park, K.W.; Kim, K.J.; Howard, A.J.; Stark, B.C.; Webster, D.A. Vitreoscilla hemoglobin binds to subunit I of cytochrome bo ubiquinol oxidases (2002), J. Biol. Chem., 277, 33334-33337.
Organisms: Escherichia coli, Escherichia coli JM103, Pseudomonas aeruginosa, Vitreoscilla sp.
Substrates and products: a significant interaction is observed only between Vitreoscilla hemoglobin and subunit I of cytochrome bo [Escherichia coli, Pseudomonas aeruginosa, Vitreoscilla sp., Escherichia coli JM103]
Localisation: membrane [Escherichia coli, Pseudomonas aeruginosa, Vitreoscilla sp.]

Shepherd, M.; Sanguinetti, G.; Cook, G.M.; Poole, R.K. Compensations for diminished terminal oxidase activity in Escherichia coli: cytochrome bd-II-mediated respiration and glutamate metabolism (2010), J. Biol. Chem., 285, 18464-18472.
Organisms: Escherichia coli, Escherichia coli BW25113
Cofactors: heme [Escherichia coli]
Function: malfunction (loss of cytochrome bd-I oxidase subunit II (gene cydB) causes diminished respiration rates, impaired motility and enhanced acid resistance. CydB cells contain elevated heme d, particularly at low pH. The GABA/glutamate gadC antiporter is highly up-regulated in cydB cells. Eschrichia coli can compensate for the loss of cytochrome bd-I activity) [Escherichia coli]; physiological function (cytochrome bd-II-mediated quinol oxidation prevents the accumulation of NADH, whereas GABA synthesis/antiport maintains the proton motive force for ATP production) [Escherichia coli]

Abramson, J.; Riistama, S.; Larsson, G.; Jasaitis, A.; Svensson-Ek, M.; Laakkonen, L.; Puustinen, A.; Iwata, S.; Wikstrom, M. The structure of the ubiquinol oxidase from Escherichia coli and its ubiquinone binding site (2000), Nat. Struct. Biol., 7, 910-917.
Organisms: Escherichia coli
Substrates and products: ubiquinol-1 + O2 + H+/in -> ubiquinone-1 + H2O + H+/out
Cofactors: heme (heme b and heme o3)
Metals and ions: copper (the enzyme is a four-subunit heme-copper oxidase containing CuB)
KM: 0.018 mM for ubiquinol-1 (wild type enzyme, when Triton X-100 is used as detergent in the isolation of the enzyme, in 50 mM Tris-HCl, pH 7.4, at 25°C); 0.023 mM for ubiquinol-1 (mutant enzyme Q101N, when Triton X-100 is used as detergent in the isolation of the enzyme, in 50 mM Tris-HCl, pH 7.4, at 25°C); 0.024 mM for ubiquinol-1 (mutant enzyme Q101N, when 0.02% (v/v) n-dodecyl beta-D-maltoside is used as detergent in the isolation of the enzyme, in 50 mM Tris-HCl, pH 7.4, at 25°C); 0.045 mM for ubiquinol-1 (wild type enzyme, when 0.02% (v/v) n-dodecyl beta-D-maltoside is used as detergent in the isolation of the enzyme, in 50 mM Tris-HCl, pH 7.4, at 25°C); 0.175 mM for ubiquinol-1 (mutant enzyme H98N, when 0.02% (v/v) n-dodecyl beta-D-maltoside is used as detergent in the isolation of the enzyme, in 50 mM Tris-HCl, pH 7.4, at 25°C)
Function: physiological function (cytochrome bo3 ubiquinol oxidase from Escherichia coli is a four-subunit heme-copper oxidase that catalyzes the four-electron reduction of O2 to water and functions as a proton pump)
Localisation: membrane
Variants: D75N (the mutation inhibits activity by 99%); H98N (the mutation inhibits activity by 97%); Q101N (the mutation inhibits activity by 75% and causes a 10fold increase in the apparent KM for ubiquinol-1); R71L (the mutation inhibits activity by 99%); R71Q (the mutation inhibits activity by 99%)
Subunits: tetramer (x-ray crystallography)
Crystal structure: hanging drop vapor diffusion method, using 9-10% (w/v) PEG 1500, 100 mM NaCl, 100 mM MgCl2 and 5% (v/v) ethanol

Belevich, I.; Borisov, V.B.; Zhang, J.; Yang, K.; Konstantinov, A.A.; Gennis, R.B.; Verkhovsky, M.I. Time-resolved electrometric and optical studies on cytochrome bd suggest a mechanism of electron-proton coupling in the di-heme active site (2005), Proc. Natl. Acad. Sci. USA, 102, 3657-3662.
Organisms: Escherichia coli, Escherichia coli GO105
Substrates and products: electron transfer between hemes d and b595 is not electrogenic, although heme b595 is the major electron acceptor for heme d during the backflow, and therefore is not likely to be accompanied by net H+ uptake or release [Escherichia coli, Escherichia coli GO105]
Cofactors: heme (heme d and heme b558) [Escherichia coli]
Variants: E445A (heme b595 is present in the E445A mutant. Formation of the oxoferryl state in the mutant is about 100fold slower than in the wild type enzyme. The E445A substitution does not affect intraprotein electron re-equilibration after the photolysis of CO bound to ferrous heme d in the one-electron-reduced enzyme. The mutation does not affect membrane potential generation coupled to intramolecular electron redistribution between hemes d2+ and b558) [Escherichia coli]

Yildiz, A.A.; Knoll, W.; Gennis, R.B.; Sinner, E.K. Cell-free synthesis of cytochrome bo3 ubiquinol oxidase in artificial membranes (2012), Anal. Biochem., 423, 39-45.
Organisms: Escherichia coli
Substrates and products: enzymatic activity of Cyt-bo3 was estimated by measuring consumption of oxygen for ubiquinol oxidation
Inhibitors (-): cyanide
Localisation: membrane
Cloning: recombinant expression of Cyt-bo3 samples in Escherichia coli strain C43, each plasmid encodes the cyoABCDE operon expressing Cyt-bo3 with a 6-His tag on the C-terminus of subunit II. Functional cell-free in vitro expression of Cyt-bo3, employing T7 promoter, and insertion into the artificial membrane
Purification: recombinant C-terminally His6-tagged on subunit II Cyt-bo3 from Escherichia coli strain C43 by nickel affinity chromatography

Richhardt, J.; Luchterhand, B.; Bringer, S.; Buechs, J.; Bott, M. Evidence for a key role of cytochrome bo3 oxidase in respiratory energy metabolism of Gluconobacter oxydans (2013), J. Bacteriol., 195, 4210-4220.
Organisms: Gluconobacter oxydans
Function: malfunction (deletion of the cydAB genes for cytochrome bd has no obvious influence on growth, whereas the lack of the cyoBACD genes for cytochrome bo3 severely reduced the growth rate and the cell yield); metabolism (Gluconobacter oxydans oxidizes a variety of substrates in the periplasm by membrane-bound dehydrogenases, which transfer the reducing equivalents to ubiquinone. Two quinol oxidases, cytochrome bo3 and cytochrome bd, then catalyze transfer of the electrons from ubiquinol to molecular oxygen); physiological function (cytochrome bo3 might be a rate-limiting factor of the respiratory chain)
Localisation: membrane (bound); periplasm
Variants: plasmid-based overexpression of cyoBACD leads to increased growth rates and growth yields, both in the wild-type and the DELTAcyoBACD mutant, suggesting that cytochrome bo3 might be a rate-limiting factor of the respiratory chain

Enzyme: EC 7.1.1.3: ubiquinol oxidase (H+-transporting).
BRENDA pathways: oxidative phosphorylation
MetaCyc pathways: D-lactate to cytochrome bo oxidase electron transfer; NADH to cytochrome bd oxidase electron transfer I; NADH to cytochrome bd oxidase electron transfer II; NADH to cytochrome bo oxidase electron transfer I; NADH to cytochrome bo oxidase electron transfer II; aerobic respiration III (alternative oxidase pathway); glycerol-3-phosphate to cytochrome bo oxidase electron transfer; proline to cytochrome bo oxidase electron transfer; pyruvate to cytochrome bd oxidase electron transfer; pyruvate to cytochrome bo oxidase electron transfer; succinate to cytochrome bd oxidase electron transfer; succinate to cytochrome bo oxidase electron transfer
Abramson 2000a, Names used: cytochrome bo3 ubiquinol oxidase [Escherichia coli]
Minghetti 1992, Names used: bo-type ubiquinol oxidase [Escherichia coli]; cytochrome o complex [Escherichia coli]
Thomas 1993a, Names used: cytochrome bo ubiquinol oxidase [Escherichia coli]
Thomas 1993b, Names used: cytochrome bo ubiquinol oxidase [Escherichia coli]
Calhoun 1993, Names used: cytochrome bo ubiquinol oxidase [Escherichia coli]
Garcia-Horsman 1995, Names used: cytochrome bo3 ubiquinol oxidase
Ek 1997, Names used: cytochrome bo3
Mogi 1998, Names used: bo-type ubiquinol oxidase [Escherichia coli]; cytochrome bo [Escherichia coli]
Egawa 2009, Names used: cytochrome bo3 ubiquinol oxidase
Miyoshi-Akiyama 1993, Names used: cytochrome bo-type ubiquinol oxidase
Bolgiano 1993, Names used: cytochrome bo quinol oxidase [Escherichia coli]; cytochrome bo terminal oxidase [Escherichia coli]
Yap 2010, Names used: cytochrome bo3 ubiquinol oxidase
Egawa 2011, Names used: cytochrome bo3 ubiquinol oxidase [Escherichia coli]; QObo3 [Escherichia coli]
Salerno 1991, Names used: cytochrome bo [Escherichia coli]; ubiquinol oxidase:O2 reductase [Escherichia coli]
Orii 1994, Names used: cytochrome bo-type ubiquinol oxidase [Escherichia coli]
Tsubaki 1997, Names used: cytochrome bo-type ubiquinol oxidase [Escherichia coli]
Mogi 1999, Names used: cytochrome bo [Escherichia coli]
Kawasaki 1997, Names used: bo-type ubiquinol oxidase [Escherichia coli]; cytochrome bo [Escherichia coli]
Park 2002, Names used: cytochrome bo ubiquinol oxidase [Escherichia coli, Pseudomonas aeruginosa, Vitreoscilla sp.]
Shepherd 2010, Names used: AppBC [Escherichia coli]; CydAB [Escherichia coli]; cytochrome bd-I quinol oxidase [Escherichia coli]; cytochrome bd-II quinol oxidase [Escherichia coli]
Abramson 2000b, Protein: cyoA (P0ABJ1)
Abramson 2000b, Names used: cytochrome bo3; ubiquinol oxidase
Belevich 2005, Names used: bd-type quinol oxidase [Escherichia coli]
Yildiz 2012, Names used: Cyt-bo3; cytochrome bo3 ubiquinol oxidase
Richhardt 2013, Names used: cytochrome bo3 oxidase